Binding and activation of AhR/PPARγ lead to lipid metabolism disorders
Adverse outcome pathway 646, AOP-Wiki

Abstract:
Polycyclic aromatic hydrocarbons (PAHs) are a class of persistent organic pollutants derived from incomplete combustion processes, widely present in tobacco smoke, vehicle exhaust, industrial emissions, and high-temperature cooking fumes. Humans can be exposed through multiple routes including the respiratory tract, digestive tract, and skin, posing clear risks of teratogenicity, carcinogenicity, and mutagenicity. This Adverse Outcome Pathway (AOP) systematically describes how PAHs, upon exposure, bind to and activate the Aryl Hydrocarbon Receptor (AhR), inducing high mRNA expression of the phase I metabolic enzyme CYP1A1, while simultaneously triggering oxidative stress and elevated levels of pro-inflammatory factors. Through the interactive regulation between AhR and the Peroxisome Proliferator-Activated Receptor gamma (PPARγ) signaling pathways, this leads to an imbalance in the expression profile of lipid metabolism-related genes. Specifically, genes related to lipid synthesis and fatty acid transport (SREBP-1, DGAT1, FAS, CD36) are significantly upregulated, whereas genes related to fatty acid β-oxidation (PPARα, CPT1A) are significantly downregulated. The cascading effects of these molecular events ultimately drive abnormal elevations in hepatic triglyceride (TG) and total cholesterol (TC) levels, leading to lipid metabolism disorders. This AOP constructs a complete causal chain from the molecular initiating event to the adverse outcome, providing a mechanistic foundation and theoretical basis for the quantitative health risk assessment of PAHs and the targeted prevention and control of metabolic diseases.

Events in order:
1. Molecular initiating event: Aryl hydrocarbon receptor（AhR）activation [molecular level]
2. Molecular initiating event: Activation of PPARγ [molecular level]
3. Key event: Up Regulation, CYP1A1 [molecular level]
4. Key event: Increase, Oxidative Stress [molecular level]
5. Key event: Increased , Fatty acid synthesis and transport [tissue level]
6. Key event: Decrease, Fatty acid β-oxidation [cellular level]
7. Key event: Inflammation, Liver [organ level]
8. Key event: Increase, lipid accumulation [tissue level]
9. Key event: Increase, Cytotoxicity (hepatocytes) [cellular level]
10. Adverse outcome: Abnormal lipid metabolism [cellular level]

Causal links:
- Aryl hydrocarbon receptor（AhR）activation leads to Up Regulation, CYP1A1 (adjacent, evidence high, quantitative understanding high)
- Aryl hydrocarbon receptor（AhR）activation leads to Activation of PPARγ (adjacent, evidence high, quantitative understanding high)
- Up Regulation, CYP1A1 leads to Increase, Oxidative Stress (adjacent, evidence high, quantitative understanding high)
- Activation of PPARγ leads to Increased , Fatty acid synthesis and transport (adjacent, evidence high, quantitative understanding high)
- Activation of PPARγ leads to Decrease, Fatty acid β-oxidation (adjacent, evidence high, quantitative understanding high)
- Increase, Oxidative Stress leads to Inflammation, Liver (adjacent, evidence high, quantitative understanding high)
- Increased , Fatty acid synthesis and transport leads to Increase, lipid accumulation (adjacent, evidence high, quantitative understanding high)
- Decrease, Fatty acid β-oxidation leads to Increase, lipid accumulation (adjacent, evidence high, quantitative understanding high)
- Increase, Oxidative Stress leads to Increase, Cytotoxicity (hepatocytes) (adjacent, evidence high, quantitative understanding high)
- Increase, lipid accumulation leads to Increase, Cytotoxicity (hepatocytes) (adjacent, evidence high, quantitative understanding high)
- Increase, Cytotoxicity (hepatocytes) leads to Abnormal lipid metabolism (adjacent, evidence high, quantitative understanding high)

Prototypical stressors: Naphthalene (CAS 91-20-3); Acenaphthylene (CAS 208-96-8); Acenaphthene (CAS 83-32-9); Fluorene (CAS 86-73-7); Phenanthrene (CAS 85-01-8); Anthracene (CAS 120-12-7); Fluoranthene (CAS 206-44-0); Pyrene (CAS 129-00-0); Benz(a)anthracene (CAS 56-55-3); Chrysene (CAS 218-01-9); Benzo(b)fluoranthene (CAS 205-99-2); Benzo(k)fluoranthene (CAS 207-08-9); Benzo(a)pyrene (CAS 50-32-8); Indeno(1,2,3-cd)pyrene (CAS 193-39-5); Dibenz(a,h)anthracene (CAS 53-70-3); Benzo(g,h,i)perylene (CAS 191-24-2)

Taxa (evidence): human (low), rat (high)
Life stages: During development and at adulthood (high)
Sex: Male (high)

Background:
Polycyclic aromatic hydrocarbons (PAHs) are a class of persistent organic compounds composed of two or more fused benzene rings, ubiquitous in the environment(Biache et al., 2014). They are primarily generated through incomplete combustion processes, such as vehicle exhaust, industrial emissions, tobacco smoke, and cooking fumes (Zhang and Tao, 2009), and are intrinsic to the optical properties and toxicity of combustion particles. Humans are mainly exposed to PAHs through inhalation, dietary intake, and dermal contact (Kim et al., 2013). The health effects of PAHs depend on both the exposure concentration, duration, and route, as well as the relative toxicity of individual PAHs (Mallah et al., 2022). The United States Environmental Protection Agency (USEPA) has listed 16 PAHs as priority control pollutants based on their environmental concentrations and biological toxicity (Mallah et al., 2022). Generally, PAHs are metabolized and detoxified by the liver; therefore, prolonged exposure to PAHs can exacerbate hepatic detoxification overload. As the core organ for lipid metabolism, the liver maintains lipid homeostasis through pathways including fatty acid uptake and export, de novo fatty acid synthesis, and fatty acid β-oxidation (Badmus et al., 2022). Imbalance in this regulatory network leads to intrahepatocellular lipid accumulation, accompanied by abnormal elevations in serum triglycerides (TG) and total cholesterol (TC), and may even induce cardiovascular diseases (Zhao et al., 2023). Therefore, it is necessary to assess the health risks of PAHs to the liver based on the Adverse Outcome Pathway (AOP) framework.

Overall assessment:
Since PAHs are volatile hydrocarbons produced by incomplete combustion of organic matter, previous research has focused on the damage caused by PAHs to the respiratory system, particularly the lungs. Epidemiological studies have also found that PAH exposure may increase the risk of fatty liver disease by affecting hepatic lipid metabolism (Zhou et al., 2024). Therefore, this Adverse Outcome Pathway (AOP) focuses on the association between PAH exposure and abnormal hepatic lipid metabolism. However, current in vivo and in vitro evidence exploring PAH exposure-induced abnormal hepatic lipid metabolism remains relatively scarce, and the specific mechanisms are still unclear. Moreover, existing studies have mostly focused on the exposure toxicity of individual PAH congeners, which cannot reflect real-world environmental PAH exposure scenarios. Therefore, this AOP uses the concentrations of 16 priority-controlled PAHs detected in the serum of the general population as a reference, setting three exposure concentration gradients to investigate the hepatotoxicity of PAH exposure and the molecular mechanisms by which it affects hepatic lipid metabolism.
This AOP takes AhR activation as the initiating event. PAHs can directly activate AhR, accompanied by enhanced systemic inflammation and oxidative stress, leading to significantly increased expression of PPARγ and genes related to lipid synthesis and fatty acid transport, significantly decreased expression of genes related to fatty acid β-oxidation, abnormal lipid accumulation, elevated hepatic TG and TC, and ultimately inducing abnormal lipid metabolism. Experimental results can be obtained from various models, including experimental animals and mice. Evidence from in vivo animal experiments, in vitro experiments, and computational simulations can confirm the associations between the Molecular Initiating Event (MIE) and Key Event Relationships (KERs).

Domain of applicability:
In Hepa 1c1c7 cells, studies have found that benzo[a]pyrene exposure can cause AhR activation and lead to oxidative stress and lipid peroxidation (Elbekai et al., 2004). This indicates that AhR activation is the core initiating event for PAH-induced disruption of lipid metabolism. Similarly, in HepG2 cells, B[a]P exposure activates the Aryl Hydrocarbon Receptor (AHR), inducing cytochrome P450 enzyme expression, and further CYP1B1-induced mTOR activation and decreased lipophagy, ultimately leading to lipid accumulation (Bu et al., 2024).
Animal experiments demonstrate that AhR activation significantly promotes the development of abnormal lipid metabolism. In mouse models, low-dose B[a]P exposure can induce hepatic lipid deposition (Li et al., 2023) . Similarly, in mouse models, BbF exposure activates the AhR receptor, elevates CYP enzyme levels, upregulates SREBP-1c and SCD1, accompanied by inflammatory responses and hepatic oxidative stress, ultimately leading to lipid metabolism disorders (Liu et al., 2025) . Among CYP enzymes, CYP1A1 is a key enzyme in oxidative stress; its overexpression can trigger oxidative stress by affecting reactive oxygen species (ROS) and superoxide dismutase (SOD) levels. After African catfish were exposed to benzo[b]fluoranthene, hepatic antioxidant markers (glutathione-S-transferase, SOD, catalase) were significantly reduced, and oxidative stress was exacerbated (Obanya et al., 2019).
Meanwhile, epidemiological studies in human populations have found that PAH exposure is associated with disease risk. PAH exposure has significant effects on lipid metabolism, particularly on the development of dyslipidemia and fatty liver disease. One study found that elevated levels of urinary PAH metabolites were associated with increased concentrations of total cholesterol (TC) and LDL-C (Ma et al., 2019). Similarly, a study of 827 adolescents found that 22.13% of the adolescents had metabolic syndrome, and their urinary levels of PAH metabolites such as 2-hydroxynaphthalene (2-NAP) and 2-hydroxyfluorene (2-FLU) were significantly higher than those in the non-metabolic syndrome group (Wu et al., 2025). Occupational exposure is an important pathway for elevated internal PAH burdens in young and middle-aged populations (Jiang and Zhao, 2024). Typical high-risk occupations include coke oven workers and firefighters, whose work environments have significantly higher PAH concentrations than the general population (Pálešová et al., 2023). In addition, tobacco use rates are higher in this age group, and smoking behavior can further increase PAH exposure. Studies have shown that urinary PAH biomarker levels in smokers are significantly higher than in non-smokers (Wang et al., 2019).

Essentiality of the key events:
MIE: AhR activation
After entering target cells as exogenous ligands, polycyclic aromatic hydrocarbons (PAHs) bind with high affinity to the Aryl Hydrocarbon Receptor (AhR), which is maintained in the cytoplasm by a chaperone complex including HSP90, XAP2, and p23. This binding induces conformational changes in AhR and releases the chaperones, exposing its nuclear localization signal. AhR then rapidly translocates to the nucleus, forms a heterodimer with the AhR Nuclear Translocator (ARNT), recognizes and binds to xenobiotic response elements (XREs) in the promoter regions of target genes, and initiates the transcription of phase I metabolic enzymes such as CYP1A1 and downstream inflammatory genes, thereby triggering the molecular initiating event of the entire toxicity cascade.
MIE: PPARγ activation
Under PAH exposure conditions, the Peroxisome Proliferator-Activated Receptor gamma (PPARγ), a core nuclear receptor regulating adipogenesis and lipid storage, undergoes abnormal changes in its activity state (activation or functional remodeling). It forms a heterodimer with the Retinoid X Receptor (RXR) and binds to PPRE response elements, directly regulating the transcription of downstream lipid metabolism target genes. This event, together with AhR activation, constitutes the MIE, laying the molecular foundation for subsequent lipid synthesis and oxidation imbalance through the interaction of two nuclear receptor signaling pathways.
KE1: Upregulated CYP1A1 mRNA leves
Driven by the binding of the AhR-ARNT dimer to XREs, the transcriptional level of the CYP1A1 gene is significantly upregulated, followed by increased protein expression and enzymatic activity. This accelerates the metabolic activation of PAHs, generating highly reactive electrophilic intermediate metabolites (such as benzo[a]pyrene-7,8-dihydrodiol-9,10-epoxide, BPDE), while simultaneously producing large amounts of reactive oxygen species (ROS).
KE2: Oxidative stress
CYP1A1-mediated metabolic activation of PAHs and mitochondrial electron transport chain dysfunction lead to excessive accumulation of ROS within hepatocytes, exceeding the scavenging capacity of endogenous antioxidant systems such as superoxide dismutase (SOD).
KE3: Hepatic inflammation
Under the dual activation of oxidative stress and AhR signaling, transcription factors such as Nuclear Factor-kappa B (NF-κB) are activated and translocate into the nucleus, driving the massive synthesis and secretion of pro-inflammatory cytokines and chemokines such as Tumor Necrosis Factor-alpha (TNF-α), Interleukin-6 (IL-6), and IL-1β. This forms a chronic low-grade inflammatory microenvironment, further disrupting lipid metabolic homeostasis.
KE4: Increased fatty acid synthesis and transport
Under the interactive regulation of inflammatory signals and dysregulated nuclear receptors (AhR/PPARγ), the expression of sterol regulatory element-binding protein-1 (SREBP-1), fatty acid synthase (FAS)—a key enzyme for de novo fatty acid synthesis, diacylglycerol acyltransferase 1 (DGAT1)—a key enzyme for triglyceride synthesis, and CD36—a fatty acid uptake transporter, are significantly upregulated in the liver and adipose tissue. Together, these promote the uptake of exogenous fatty acids and the synthesis of endogenous lipids, leading to overactivation of the lipid input pathway.
KE5: Decreased fatty acid β-oxidation
Accompanying the activation of synthetic pathways, hepatic fatty acid β-oxidation capacity is significantly inhibited. The expression of key oxidative enzymes and transporters such as Peroxisome Proliferator-Activated Receptor alpha (PPARα) and Carnitine Palmitoyltransferase 1A (CPT1A) is markedly downregulated, forming a metabolic imbalance pattern characterized by "increased synthesis and decreased decomposition."
KE6: Abnormal lipid accumulation
Due to increased fatty acid synthesis and uptake coupled with decreased β-oxidation, triglycerides and cholesterol are massively deposited within hepatocytes and adipocytes, resulting in significantly elevated levels of triglycerides (TG) and total cholesterol (TC) in hepatic tissue, and forming lipid droplet accumulation.
KE7: Hepatocyte injury
Under normal conditions, aspartate aminotransferase (AST) and alanine aminotransferase (ALT) are primarily located within hepatocytes, with very low levels in serum. When hepatocyte membrane integrity is compromised or cells undergo necrosis, these enzymes are released into the bloodstream, leading to elevated serum levels.

Weight of evidence:
Essentiality of KE | Definitional Question | High (Strong) | Moderate | Low (Weak)
| If the upstream KE is blocked, will the downstream KE and/or AO be prevented? | Direct evidence from specifically designed experimental studies indicating that at least one important KE is essential | Indirect evidence suggesting that sufficient modification of the expected modulating factor would weaken or enhance the KE | No or contradictory experimental evidence proving the essentiality of any KE
KE1: Upregulated CYP1A1 mRNA leves | High | Various PAHs such as BaP and TCDD can dose-dependently induce CYP1A1 mRNA and protein expression
KE2: Oxidative stress | High | CYP1A1 catalyzes the metabolic activation of PAHs to produce highly reactive epoxide and quinone intermediates, which can generate large amounts of ROS through redox cycling. Meanwhile, the catalytic cycle of CYP1A1 itself can also leak electrons to generate superoxide anions.
KE3: Hepatic inflammation | High | ROS can activate redox-sensitive signaling pathways such as NF-κB and release pro-inflammatory cytokines such as TNF-α, IL-1, and IL-6, leading to hepatocyte injury and inflammation.
KE4: Increased fatty acid synthesis and transport | High | Elevated PPARγ expression can upregulate lipogenic transcription factors such as SREBP-1c. Inflammatory factors (TNF-α, IL-1, and IL-6) can activate the SREBP-1c pathway, promoting fatty acid synthesis. Meanwhile, inflammation can induce the expression of uptake proteins such as CD36.
KE5: Decreased fatty acid β-oxidation | High | Elevated PPARγ expression may inhibit PPARα expression. Inflammatory factors can inhibit PPARα and reduce CPT1A expression. Meanwhile, inflammation may induce malonyl-CoA accumulation, inhibiting CPT1A activity.
KE6: Abnormal lipid accumulation | High | Increased fatty acid synthesis coupled with decreased oxidation creates a metabolic imbalance characterized by "more in, less out," leading to massive accumulation of fatty acids within hepatocytes and resulting in elevated TG and TC levels in hepatic tissue.
KE7: Hepatocyte injury | High | Excessive lipid accumulation in hepatic tissue may induce lipotoxicity, oxidative stress, and inflammatory responses, ultimately leading to hepatocyte apoptosis and necrosis, with elevated serum levels of AST and ALT.
AO: Abnormal hepatic lipid metabolism | High | Hepatocyte injury leads to impaired liver function, including dysfunction in lipid synthesis, oxidation, transport, and secretion, ultimately manifesting as comprehensive abnormal hepatic lipid metabolism.

Known modulating factors:
Modulating Factor (MF) | Influence or Outcome | KER(s) involved
| |

References:
References
[1] Badmus, O.O., Hillhouse, S.A., Anderson, C.D., Hinds, T.D., Stec, D.E., 2022. Molecular mechanisms of metabolic associated fatty liver disease (MAFLD): functional analysis of lipid metabolism pathways. Clin Sci (Lond) 136, 1347-1366.10.1042/cs20220572
[2] Biache, C., Mansuy-Huault, L., Faure, P., 2014. Impact of oxidation and biodegradation on the most commonly used polycyclic aromatic hydrocarbon (PAH) diagnostic ratios: Implications for the source identifications. Journal of Hazardous Materials 267, 31-39.https://doi.org/10.1016/j.jhazmat.2013.12.036
[3] Bu, K.-B., Kim, M., Shin, M.K., Lee, S.-H., Sung, J.-S., 2024. Regulation of Benzo[a]pyrene-Induced Hepatic Lipid Accumulation through CYP1B1-Induced mTOR-Mediated Lipophagy. International Journal of Molecular Sciences 25, 1324https://www.mdpi.com/1422-0067/25/2/1324
[4] Elbekai, R.H., Korashy, H.M., Wills, K., Gharavi, N., El-Kadi, A.O.S., 2004. Benzo[a]pyrene, 3-methylcholanthrene and beta-naphthoflavone induce oxidative stress in hepatoma hepa 1c1c7 Cells by an AHR-dependent pathway. Free radical research 38, 1191-1200.10.1080/10715760400017319
[5] Jiang, M., Zhao, H., 2024. Joint association of heavy metals and polycyclic aromatic hydrocarbons exposure with depression in adults. Environmental Research 242, 117807.https://doi.org/10.1016/j.envres.2023.117807
[6] Kim, K.-H., Jahan, S.A., Kabir, E., Brown, R.J.C., 2013. A review of airborne polycyclic aromatic hydrocarbons (PAHs) and their human health effects. Environment International 60, 71-80.https://doi.org/10.1016/j.envint.2013.07.019
[7] Li, Y., Liang, N., Tang, T., Zheng, Z., Chen, M., Mo, J., Zhang, N., Liao, S., Lei, Y., Wu, Y., Lan, C., Ding, H., Du, B., Feng, M., Wang, X., Li, X., Huang, Y., Lu, C., Tang, S., Li, X., 2023. Low-dose benzo[a]pyrene exposure induces hepatic lipid deposition through LCMT1/PP2Ac-mediated autophagy inhibition. Food Chem Toxicol 179, 113986.10.1016/j.fct.2023.113986
[8] Liu, X., Zhang, X., Zhu, J., Zou, W., Liang, L., Zhang, J., Wen, C., Li, Y., Liu, G., Xu, X., 2025. BbF-induced liver injury in Balb/c mice: AhR activation as the conductor of metabolism, oxidative stress, lipid metabolism disorder, and inflammatory response. Free Radical Biology and Medicine 241, 617-630.https://doi.org/10.1016/j.freeradbiomed.2025.10.008
[9] Ma, J., Zhou, Y., Liu, Y., Xiao, L., Cen, X., Li, W., Guo, Y., Kim, M., Yuan, J., Chen, W., 2019. Association between urinary polycyclic aromatic hydrocarbon metabolites and dyslipidemias in the Chinese general population: A cross-sectional study. Environmental Pollution 245, 89-97.https://doi.org/10.1016/j.envpol.2018.10.134
[10] Mallah, M.A., Changxing, L., Mallah, M.A., Noreen, S., Liu, Y., Saeed, M., Xi, H., Ahmed, B., Feng, F., Mirjat, A.A., Wang, W., Jabar, A., Naveed, M., Li, J.-H., Zhang, Q., 2022. Polycyclic aromatic hydrocarbon and its effects on human health: An overeview. Chemosphere 296, 133948.https://doi.org/10.1016/j.chemosphere.2022.133948
[11] Obanya, H.E., Omoarukhe, A., Amaeze, N.H., Okoroafor, C.U., 2019. Polycyclic Aromatic Hydrocarbons in Ologe Lagoon and Effects of Benzo[b]fluoranthene in African Catfish. J Health Pollut 9, 190605.10.5696/2156-9614-9.22.190605
[12] Pálešová, N., Maitre, L., Stratakis, N., Řiháčková, K., Pindur, A., Kohoutek, J., Šenk, P., Bartošková Polcrová, A., Gregor, P., Vrijheid, M., Čupr, P., 2023. Firefighters and the liver: Exposure to PFAS and PAHs in relation to liver function and serum lipids (CELSPAC-FIREexpo study). International Journal of Hygiene and Environmental Health 252, 114215.https://doi.org/10.1016/j.ijheh.2023.114215
[13] Wang, Y., Wong, L.Y., Meng, L., Pittman, E.N., Trinidad, D.A., Hubbard, K.L., Etheredge, A., Del Valle-Pinero, A.Y., Zamoiski, R., van Bemmel, D.M., Borek, N., Patel, V., Kimmel, H.L., Conway, K.P., Lawrence, C., Edwards, K.C., Hyland, A., Goniewicz, M.L., Hatsukami, D., Hecht, S.S., Calafat, A.M., 2019. Urinary concentrations of monohydroxylated polycyclic aromatic hydrocarbons in adults from the U.S. Population Assessment of Tobacco and Health (PATH) Study Wave 1 (2013-2014). Environ Int 123, 201-208.10.1016/j.envint.2018.11.068
[14] Wu, J., Cui, S., Li, X., Zhang, X., Yang, S., Sun, J., Jiang, X., 2025. Association between polycyclic aromatic hydrocarbons exposure and metabolic dysfunction-associated steatotic liver disease in US adults. Frontiers in Public Health Volume 13 - 2025.10.3389/fpubh.2025.1540357
[15] Zhang, Y., Tao, S., 2009. Global atmospheric emission inventory of polycyclic aromatic hydrocarbons (PAHs) for 2004. Atmospheric Environment 43, 812-819.https://doi.org/10.1016/j.atmosenv.2008.10.050
[16] Zhao, T., Li, X., Qian, H., Miao, X., Zhu, Y., Wang, J., Hui, J., Zhou, L., Ye, L., 2023. PM2.5 induces the abnormal lipid metabolism and leads to atherosclerosis via Notch signaling pathway in rats. Toxicology 485, 153415.https://doi.org/10.1016/j.tox.2022.153415
[17] Zhou, S., Guo, C., Dai, Y., Pan, X., Luo, X., Qin, P., Tan, L., 2024. Association between polycyclic aromatic hydrocarbon exposure and liver function: The mediating roles of inflammation and oxidative stress. Environmental Pollution 342, 123068.https://doi.org/10.1016/j.envpol.2023.123068